Glycolysis in Trichomonas vaginalis (strain ATCC PRA-98 / G3)

Class: Carbohydrate degradation

Sub-pathway: D-glyceraldehyde 3-phosphate and glycerone phosphate from D-glucose
Step 3 of 4: Pyrophosphate--fructose 6-phosphate 1-phosphotransferase 1, gene Pfk1, UniProt O61068, EC 2.7.1.90
  beta-D-fructose 6-phosphate + diphosphate = beta-D-fructose 1,6-bisphosphate + phosphate + H(+) [RHEA:13613] PMID:2558319
  Cofactors: Mg(2+)
  Regulation: Non-allosteric.
  Location: Cytoplasm
  Evidence for the pathway: by sequence model
Step 3 of 4: Pyrophosphate--fructose 6-phosphate 1-phosphotransferase 2, gene pfk2, UniProt A2E9H3, EC 2.7.1.90
  beta-D-fructose 6-phosphate + diphosphate = beta-D-fructose 1,6-bisphosphate + phosphate + H(+) [RHEA:13613] PMID:2558319
  Cofactors: Mg(2+)
  Regulation: Non-allosteric.
  Location: Cytoplasm
  Evidence for the pathway: by sequence model
Step 3 of 4: Pyrophosphate--fructose 6-phosphate 1-phosphotransferase 3, gene pfk3, UniProt A2EF58, EC 2.7.1.90
  beta-D-fructose 6-phosphate + diphosphate = beta-D-fructose 1,6-bisphosphate + phosphate + H(+) [RHEA:13613] PMID:2558319
  Cofactors: Mg(2+)
  Regulation: Non-allosteric.
  Location: Cytoplasm
  Evidence for the pathway: by sequence model
